MNXR112546: feruloyl-CoA:16-hydroxypalmitate feruloyltransferase

Reaction: (E)-feruloyl-CoA + 16-hydroxyhexadecanoate = 16-feruloyloxyhexadecanoate + CoA
Mass and charge balanced.
Compounds:
- (E)-feruloyl-CoA (MNXM1369395; chebi:87305), C31H40N7O19P3S, charge -4, SMILES COC1=CC(/C=C/C(=O)SCCNC(=O)CCNC(=O)[C@H](O)C(C)(C)COP(=O)([O-])OP(=O)([O-])OC[C@H]2O[C@@H](N3C=NC4=C3N=CN=C4N)[C@H](O)[C@@H]2OP(=O)([O-])[O-])=CC=C1O
- 16-hydroxyhexadecanoate (MNXM2459; chebi:55329), C16H31O3, charge -1, SMILES O=C([O-])CCCCCCCCCCCCCCCO
- 16-feruloyloxyhexadecanoate (MNXM4951; chebi:55331), C26H39O6, charge -1, SMILES COC1=CC(/C=C/C(=O)OCCCCCCCCCCCCCCCC(=O)[O-])=CC=C1O
- CoA (MNXM727276; chebi:57287), C21H32N7O16P3S, charge -4, SMILES CC(C)(COP(=O)([O-])OP(=O)([O-])OC[C@H]1O[C@@H](N2C=NC3=C2N=CN=C3N)[C@H](O)[C@@H]1OP(=O)([O-])[O-])[C@@H](O)C(=O)NCCC(=O)NCCS
EC numbers: 2.3.1.188 (omega-hydroxypalmitate O-feruloyl transferase)

The same reaction in each source database:
- KEGG R09106 (feruloyl-CoA:16-hydroxypalmitate feruloyltransferase): Feruloyl-CoA + 16-Hydroxypalmitate <=> CoA + 16-Feruloyloxypalmitate
- MetaCyc RXN-10749: feruloyl-CoA + 16-hydroxypalmitate => coenzyme A + 16-feruloyloxypalmitate
- Rhea 26470: 16-hydroxyhexadecanoate + (E)-feruloyl-CoA = 16-feruloyloxyhexadecanoate + CoA
- ModelSEED rxn15971 (feruloyl-CoA:16-hydroxypalmitate feruloyltransferase; HHT; R09106; hydroxycinnamoyl-CoA omega-hydroxypalmitic acid O-hydroxycinnamoyltransferase; omega-hydroxypalmitate O-feruloyl transferase): Feruloyl-CoA + 16-Hydroxypalmitate = CoA + 16-Feruloyloxypalmitate
